Pathway figure: Mst1 deletion attenuates renal ischaemia-reperfusion injury: The role of microtubule cytoskeleton dynamics, mitochondrial fission and the GSK3Beta-p53 signalling pathway
Paper: Mst1 deletion attenuates renal ischaemia-reperfusion injury: The role of microtubule cytoskeleton dynamics, mitochondrial fission and the GSK3β-p53 signalling pathway. Hongyan Li, et al. Redox Biol. 2019 Jan;20:261-274. PMC6205415, F45
Text mining of the figure suggests these Homo sapiens genes: MST1, STK4, CRMP1, UTRN, DENR, DNM1L, DAPK2, ACTA1, ACTA2, ACTB, ACTC1, ACTG1, ACTG2
